Organism: Photobacterium damselae

Member: Beta-galactoside alpha2,6-sialyltransferase, gene bst, UniProt O66375, EC 2.4.3.1
  a beta-D-galactoside + CMP-N-acetyl-beta-neuraminate = an N-acetyl-alpha-neuraminyl-(2->6)-beta-D-galactosyl derivative + CMP + H(+) [RHEA:52104] PMID:35872821
  an N(4)-{beta-D-Gal-(1->4)-beta-D-GlcNAc-(1->2)-alpha-D-Man-(1->3)-[beta-D-GlcNAc-(1->4)]-[beta-D-Gal-(1->4)-beta-D-GlcNAc-(1->2)-alpha-D-Man-(1->6)]-beta-D-Man-(1->4)-beta-D-GlcNAc-(1->4)-beta-D-GlcNAc}-L-asparaginyl-[protein] + 2 CMP-N-acetyl-beta-neuraminate = an N(4)-{alpha-Neu5Ac-(2->6)-beta-D-Gal-(1->4)-beta-D-GlcNAc-(1->2)-alpha-D-Man-(1->3)-[beta-D-GlcNAc-(1->4)]-[alpha-Neu5Ac-(2->6)-beta-D-Gal-(1->4)-beta-D-GlcNAc-(1->2)-alpha-D-Man-(1->6)]-beta-D-Man-(1->4)-beta-D-GlcNAc-(1->4)-beta-D-GlcNAc}-L-asparaginyl-[protein] + 2 CMP + 2 H(+) [RHEA:85091] PMID:35872821
  an N(4)-{beta-D-Gal-(1->4)-beta-D-GlcNAc-(1->2)-alpha-D-Man-(1->3)-[beta-D-GlcNAc-(1->4)]-[beta-D-GlcNAc-(1->2)-alpha-D-Man-(1->6)]-beta-D-Man-(1->4)-beta-D-GlcNAc-(1->4)-beta-D-GlcNAc}-L-asparaginyl-[protein] + CMP-N-acetyl-beta-neuraminate = an N(4)-{alpha-Neu5Ac-(2->6)-beta-D-Gal-(1->4)-beta-D-GlcNAc-(1->2)-alpha-D-Man-(1->3)-[beta-D-GlcNAc-(1->4)]-[beta-D-GlcNAc-(1->2)-alpha-D-Man-(1->6)]-beta-D-Man-(1->4)-beta-D-GlcNAc-(1->4)-beta-D-GlcNAc}-L-asparaginyl-[protein] + CMP + H(+) [RHEA:85143] PMID:35872821
  an N(4)-{beta-D-GlcNAc-(1->2)-alpha-D-Man-(1->3)-[beta-D-GlcNAc-(1->4)]-[beta-D-Gal-(1->4)-beta-D-GlcNAc-(1->2)-alpha-D-Man-(1->6)]-beta-D-Man-(1->4)-beta-D-GlcNAc-(1->4)-beta-D-GlcNAc}-L-asparaginyl-[protein] + CMP-N-acetyl-beta-neuraminate = an N(4)-{beta-D-GlcNAc-(1->2)-alpha-D-Man-(1->3)-[beta-D-GlcNAc-(1->4)]-[alpha-Neu5Ac-(2->6)-beta-D-Gal-(1->4)-beta-D-GlcNAc-(1->2)-alpha-D-Man-(1->6)]-beta-D-Man-(1->4)-beta-D-GlcNAc-(1->4)-beta-D-GlcNAc}-L-asparaginyl-[protein] + CMP + H(+) [RHEA:85147] PMID:35872821
  Evidence for the pathway: experimental (PMID:9504414)

Pathway: Glycan metabolism in Photobacterium damselae.
